An enzyme

[Reaction]
ATP + glycine + holo-[glycyl-carrier protein] = AMP + diphosphate + glycyl-[glycyl-carrier protein] (overall reaction)
(1a) ATP + glycine = diphosphate + (glycyl)adenylate
(1b) (glycyl)adenylate + holo-[glycyl-carrier protein] = AMP + glycyl-[glycyl-carrier protein]

[Reactions in KEGG]
Glycyl-AMP + Peptidyl-carrier protein <=> AMP + Glycyl-[peptidyl-carrier protein] (R12722)
ATP + Glycine + Peptidyl-carrier protein <=> AMP + Diphosphate + Glycyl-[peptidyl-carrier protein] (R12723)
ATP + Glycine <=> Diphosphate + Glycyl-AMP (R12721)

[Substrates]
ATP; glycine; holo-[glycyl-carrier protein]; (glycyl)adenylate

[Products]
AMP; diphosphate; glycyl-[glycyl-carrier protein]; (glycyl)adenylate

[Pathways]
Biosynthesis of siderophore group nonribosomal peptides (map01053)

The enzyme described above: glyine---[glycyl-carrier protein] ligase
EC 6.2.1.66
Class: Ligases > Forming carbon-sulfur bonds > Acid-thiol ligases
Systematic name: glycine:[glycyl-carrier protein] ligase (AMP-forming)
Also called: dhbF (gene name); sfmB (gene name)

[Comment]
The adenylation domain of the enzyme catalyses the activation of glycine to (glycyl)adenylate, followed by the transfer of the activated compound to the free thiol of a phosphopantetheine arm of a peptidyl-carrier protein domain. The peptidyl-carrier protein domain may be part of the same protein (as in the case of DhbF in bacillibactin biosynthesis), or of a different protein. This activity is often found as part of a larger non-ribosomal peptide synthase.

[Orthologs]
glyine---[glycyl-carrier protein] ligase (dhbF, K04780)

[History]
EC 6.2.1.66 created 2021

[References]
May JJ et al. The dhb operon of Bacillus subtilis encodes the biosynthetic template for the catecholic siderophore 2,3-dihydroxybenzoate-glycine-threonine trimeric ester bacillibactin. J Biol Chem 276:7209-17 (2001) PMID:11112781
Li L et al. Characterization of the saframycin A gene cluster from Streptomyces lavendulae NRRL 11002 revealing a nonribosomal peptide synthetase system for assembling the unusual tetrapeptidyl skeleton in an iterative manner. J Bacteriol 190:251-63 (2008) PMID:17981978
